Reaction: 3 Hydroxyphenylnonanoyl CoA (MNXM1091830) + NAD(+) (MNXM8) = 3 Oxophenylnonanoyl CoA (MNXM1091907) + NADH (MNXM10)
Not balanced or not checked.
Compounds:
- 3 Hydroxyphenylnonanoyl CoA (MNXM1091830; biggM:3hpnonacoa)
- NAD(+) (MNXM8; chebi:57540), C21H26N7O14P2, charge -1, SMILES NC(=O)C1=CC=C[N+]([C@@H]2O[C@H](COP(=O)([O-])OP(=O)([O-])OC[C@H]3O[C@@H](N4C=NC5=C4N=CN=C5N)[C@H](O)[C@@H]3O)[C@@H](O)[C@H]2O)=C1
- 3 Oxophenylnonanoyl CoA (MNXM1091907; biggM:3opnonacoa)
- NADH (MNXM10; chebi:57945), C21H27N7O14P2, charge -2, SMILES NC(=O)C1=CN([C@@H]2O[C@H](COP(=O)([O-])OP(=O)([O-])OC[C@H]3O[C@@H](N4C=NC5=C4N=CN=C5N)[C@H](O)[C@@H]3O)[C@@H](O)[C@H]2O)C=CC1

The same reaction in each source database:
- BiGG: H+ + Nicotinamide adenine dinucleotide - reduced + 3 Oxophenylnonanoyl CoA = Nicotinamide adenine dinucleotide + 3 Hydroxyphenylnonanoyl CoA

Names: 3 hydroxyacyl CoA dehydrogenase 3 oxophenynonanoyl CoA

Source identifiers: BiGG HACD13i
MetaNetX MNXR158006
